# STPG4
Organism: Homo sapiens
Identifier: Q8N801
Protein name: Protein STPG4

Regulation collected from pathway and interaction resources:
1. AR (Androgen receptor) regulates transcription of STPG4 [HTRIdb; PMID 20610535]
2. E2F4 (Transcription factor E2F4) regulates transcription of STPG4 [HTRIdb; PMID 17531812]
3. FOXP3 (Forkhead box protein P3) regulates transcription of STPG4 [HTRIdb; PMID 20554955]

Intercellular roles and location: intracellular